Fatty acid elongation in an organism that the file does not name
Subsystem of Published model mus_musculus, a genome-scale metabolic model of an organism that the file does not name. It holds 43 reactions.
The model file names no subsystems; reactions are grouped by the subsystem or pathway that their identifiers have in BiGG, VMH, KEGG or MetaCyc, so a group may be only a fragment of its pathway.

1. Palmitoyl-CoA hydrolase (R01274)
   H2O + Palmitoyl-CoA -> Hexadecanoic acid  (cytosol)

2. (S)-3-Hydroxydodecanoyl-CoA hydro-lyase (R04170)
   (S)-3-Hydroxydodecanoyl-CoA <-> H2O + 2-trans-Dodecenoyl-CoA  (cytosol)

3. (S)-3-Hydroxydodecanoyl-CoA hydro-lyase (R04170_mt)
   (S)-3-Hydroxydodecanoyl-CoA_mt [mitochondria] <-> H2O_mt [cytosol] + 2-trans-Dodecenoyl-CoA_mt [mitochondria]

4. (S)-3-Hydroxyhexadecanoyl-CoA hydro-lyase (R04738_mt)
   (S)-3-Hydroxyhexadecanoyl-CoA_mt [mitochondria] <-> H2O_mt [cytosol] + trans-Hexadec-2-enoyl-CoA_mt [mitochondria]

5. (S)-3-Hydroxytetradecanoyl-CoA hydro-lyase (R04740_mt)
   (S)-3-Hydroxytetradecanoyl-CoA_mt [mitochondria] <-> H2O_mt [cytosol] + trans-Tetradec-2-enoyl-CoA_mt [mitochondria]

6. (S)-Hydroxydecanoyl-CoA hydro-lyase (R04744_mt)
   (S)-Hydroxydecanoyl-CoA_mt [mitochondria] <-> H2O_mt [cytosol] + trans-Dec-2-enoyl-CoA_mt [mitochondria]

7. (S)-Hydroxyoctanoyl-CoA hydro-lyase (R04746_mt)
   (S)-Hydroxyoctanoyl-CoA_mt [mitochondria] <-> H2O_mt [cytosol] + trans-Oct-2-enoyl-CoA_mt [mitochondria]

8. (S)-Hydroxyhexanoyl-CoA hydro-lyase (R04749_mt)
   (S)-Hydroxyhexanoyl-CoA_mt [mitochondria] <-> H2O_mt [cytosol] + trans-Hex-2-enoyl-CoA_mt [mitochondria]

9. trans-Hex-2-enoyl-CoA reductase (R06985_mt)
   NADPH_mt [mitochondria] + H+_mt [cytosol] + trans-Hex-2-enoyl-CoA_mt [mitochondria] -> NADP+_mt [mitochondria] + Hexanoyl-CoA_mt [mitochondria]

10. trans-Oct-2-enoyl-CoA reductase (R03776_mt)
   NADPH_mt [mitochondria] + H+_mt [cytosol] + trans-Oct-2-enoyl-CoA_mt [mitochondria] -> NADP+_mt [mitochondria] + Octanoyl-CoA_mt [mitochondria]

11. trans-Tetradec-2-enoyl-CoA reductase (R03989_mt)
   NADPH_mt [mitochondria] + H+_mt [cytosol] + trans-Tetradec-2-enoyl-CoA_mt [mitochondria] -> NADP+_mt [mitochondria] + Tetradecanoyl-CoA_mt [mitochondria]

12. trans-Hexadec-2-enoyl-CoA reductase (R01278_mt)
   NADPH_mt [mitochondria] + H+_mt [cytosol] + trans-Hexadec-2-enoyl-CoA_mt [mitochondria] -> NADP+_mt [mitochondria] + Palmitoyl-CoA_mt [mitochondria]

13. trans-Dodec-2-enoyl-CoA reductase (R03856_mt)
   NADPH_mt [mitochondria] + H+_mt [cytosol] + 2-trans-Dodecenoyl-CoA_mt [mitochondria] -> NADP+_mt [mitochondria] + Lauroyl-CoA_mt [mitochondria]

14. (S)-3-Hydroxyhexadecanoyl-CoA:NAD+ oxidoreductase (R04737_mt)
   NAD+_mt [mitochondria] + (S)-3-Hydroxyhexadecanoyl-CoA_mt [mitochondria] <-> NADH_mt [cytosol] + H+_mt [cytosol] + 3-Oxopalmitoyl-CoA_mt [mitochondria]

15. (S)-3-Hydroxytetradecanoyl-CoA:NAD+ oxidoreductase (R04739_mt)
   NAD+_mt [mitochondria] + (S)-3-Hydroxytetradecanoyl-CoA_mt [mitochondria] <-> NADH_mt [cytosol] + 3-Oxotetradecanoyl-CoA_mt [mitochondria]

16. (S)-3-Hydroxydodecanoyl-CoA:NAD+ oxidoreductase (R04741_mt)
   NAD+_mt [mitochondria] + (S)-3-Hydroxydodecanoyl-CoA_mt [mitochondria] <-> NADH_mt [cytosol] + 3-Oxododecanoyl-CoA_mt [mitochondria]

17. (S)-Hydroxydecanoyl-CoA:NAD+ oxidoreductase (R04743_mt)
   NAD+_mt [mitochondria] + (S)-Hydroxydecanoyl-CoA_mt [mitochondria] <-> NADH_mt [cytosol] + 3-Oxodecanoyl-CoA_mt [mitochondria]

18. (S)-Hydroxyoctanoyl-CoA:NAD+ oxidoreductase (R04745_mt)
   NAD+_mt [mitochondria] + (S)-Hydroxyoctanoyl-CoA_mt [mitochondria] <-> NADH_mt [cytosol] + 3-Oxooctanoyl-CoA_mt [mitochondria]

19. (S)-Hydroxyhexanoyl-CoA:NAD+ oxidoreductase (R04748_mt)
   NAD+_mt [mitochondria] + (S)-Hydroxyhexanoyl-CoA_mt [mitochondria] <-> NADH_mt [cytosol] + 3-Oxohexanoyl-CoA_mt [mitochondria]

20. Acetyl-CoA:acetyl-CoA C-acetyltransferase (R01177_mt)
   CoA_mt + 3-Oxohexanoyl-CoA_mt -> Acetyl-CoA_mt + Butanoyl-CoA_mt  (mitochondria)

21. Hexanoyl-CoA:acetyl-CoA C-acyltransferase (R04747_mt)
   CoA_mt + 3-Oxooctanoyl-CoA_mt -> Acetyl-CoA_mt + Hexanoyl-CoA_mt  (mitochondria)

22. Octanoyl-CoA:acetyl-CoA C-acyltransferase (R03778_mt)
   CoA_mt + 3-Oxodecanoyl-CoA_mt -> Acetyl-CoA_mt + Octanoyl-CoA_mt  (mitochondria)

23. Decanoyl-CoA:acetyl-CoA C-acyltransferase (R04742_mt)
   CoA_mt + 3-Oxododecanoyl-CoA_mt -> Acetyl-CoA_mt + Decanoyl-CoA_mt  (mitochondria)

24. Lauroyl-CoA:acetyl-CoA C-acyltransferase (R03858_mt)
   CoA_mt + 3-Oxotetradecanoyl-CoA_mt -> Acetyl-CoA_mt + Lauroyl-CoA_mt  (mitochondria)

25. myristoyl-CoA:acetylCoA C-myristoyltransferase (R03991_mt)
   CoA_mt + 3-Oxopalmitoyl-CoA_mt -> Acetyl-CoA_mt + Tetradecanoyl-CoA_mt  (mitochondria)

26. (S)-3-Hydroxyhexadecanoyl-CoA:NAD+ oxidoreductase (R04737)
   (S)-3-Hydroxyhexadecanoyl-CoA <-> NADH + H+ + 3-Oxopalmitoyl-CoA  (cytosol)

27. myristoyl-CoA:acetylCoA C-myristoyltransferase (R03991)
   3-Oxopalmitoyl-CoA -> Acetyl-CoA + Tetradecanoyl-CoA  (cytosol)

28. Octanoyl-CoA:acetyl-CoA C-acyltransferase (R03778)
   Acetyl-CoA + Octanoyl-CoA <-> 3-Oxodecanoyl-CoA  (cytosol)

29. (S)-Hydroxydecanoyl-CoA:NAD+ oxidoreductase (R04743)
   (S)-Hydroxydecanoyl-CoA <-> NADH + 3-Oxodecanoyl-CoA  (cytosol)

30. (S)-3-Hydroxyhexadecanoyl-CoA hydro-lyase (R04738)
   (S)-3-Hydroxyhexadecanoyl-CoA <-> H2O + trans-Hexadec-2-enoyl-CoA  (cytosol)

31. (S)-3-Hydroxytetradecanoyl-CoA:NAD+ oxidoreductase (R04739)
   (S)-3-Hydroxytetradecanoyl-CoA <-> NADH + 3-Oxotetradecanoyl-CoA  (cytosol)

32. Lauroyl-CoA:acetyl-CoA C-acyltransferase (R03858)
   3-Oxotetradecanoyl-CoA -> Acetyl-CoA + Lauroyl-CoA  (cytosol)

33. (S)-3-Hydroxytetradecanoyl-CoA hydro-lyase (R04740)
   (S)-3-Hydroxytetradecanoyl-CoA <-> H2O + trans-Tetradec-2-enoyl-CoA  (cytosol)

34. (S)-3-Hydroxydodecanoyl-CoA:NAD+ oxidoreductase (R04741)
   (S)-3-Hydroxydodecanoyl-CoA <-> NADH + 3-Oxododecanoyl-CoA  (cytosol)

35. Decanoyl-CoA:acetyl-CoA C-acyltransferase (R04742)
   3-Oxododecanoyl-CoA -> Acetyl-CoA + Decanoyl-CoA  (cytosol)

36. (S)-Hydroxydecanoyl-CoA hydro-lyase (R04744)
   (S)-Hydroxydecanoyl-CoA <-> H2O + trans-Dec-2-enoyl-CoA  (cytosol)

37. trans-Dec-2-enoyl-CoA reductase (R04753)
   NADPH + H+ + trans-Dec-2-enoyl-CoA -> Decanoyl-CoA  (cytosol)

38. (S)-Hydroxyoctanoyl-CoA:NAD+ oxidoreductase (R04745)
   (S)-Hydroxyoctanoyl-CoA <-> NADH + 3-Oxooctanoyl-CoA  (cytosol)

39. Hexanoyl-CoA:acetyl-CoA C-acyltransferase (R04747)
   3-Oxooctanoyl-CoA -> Acetyl-CoA + Hexanoyl-CoA  (cytosol)

40. (S)-Hydroxyoctanoyl-CoA hydro-lyase (R04746)
   (S)-Hydroxyoctanoyl-CoA <-> H2O + trans-Oct-2-enoyl-CoA  (cytosol)

41. (S)-Hydroxyhexanoyl-CoA:NAD+ oxidoreductase (R04748)
   (S)-Hydroxyhexanoyl-CoA <-> NADH + 3-Oxohexanoyl-CoA  (cytosol)

42. Acetyl-CoA:acetyl-CoA C-acetyltransferase (R01177)
   3-Oxohexanoyl-CoA -> Acetyl-CoA + Butanoyl-CoA  (cytosol)

43. (S)-Hydroxyhexanoyl-CoA hydro-lyase (R04749)
   (S)-Hydroxyhexanoyl-CoA <-> H2O + trans-Hex-2-enoyl-CoA  (cytosol)